EC 4.1.1.31: phosphoenolpyruvate carboxylase (BRENDA) (part 5 of 6)
Reaction: phosphate + oxaloacetate = phosphoenolpyruvate + HCO3-

Zhang, Y.H.; Wang, Z.M.; Huang, Q.; Shu, W. Phosphoenolpyruvate carboxylase activity in ear organs is related to protein concentration in grains of winter wheat (2008), J. Cereal Sci., 47, 386-391.
Organisms: Triticum aestivum
Protein: PEPC (O82072) (different winter wheat genotypes (P16, LK5029, ND139, 93-9, J5385, 95021, HXM16, C030, GY503, H5316, NDF270, DK90, N341, C026, YN15, 6365))
Natural substrates and products: PEPC may be involved in protein biosynthesis during grain development, and it may have an important role in regulating carbon and nitrogen metabolism in the ear organ of wheat
Substrates and products: phosphoenolpyruvate + CO2 -> phosphate + oxaloacetate
Specific activity: higher PEPC activity in the developing grain than in flag leaf blade and glume during grain development. For 16 of the genotypes studied, the mean PEPC activity in the developing grain or glume at 15 and 25 days after flowering is significantly and positively correlated with final protein content of grain. Enzyme activities in glume and flag leaf blade are positively correlated with final grain weight but the activity in developing grain is weakly and negatively correlated with grain weight
Source tissue: caryopsis (ear organ, protein content of grain as well as grain weight after flowering are studied in different winter wheat (Triticum aestivum L.) genotypes); flag leaf; glume (ear organ); leaf lamina
Names used: PEPC; Phosphoenolpyruvate carboxylase

Swingley, W.D.; Sadekar, S.; Mastrian, S.D.; Matthies, H.J.; Hao J.; Ramos, H.; Acharya, C.R.; Conrad, A.L.; Taylor, H.L.; Dejesa, L.C.; Shah, M.K.; O'huallachain, M.E.; Lince, M.T.; Blankenship, R.E.; Beatty, J.T.; Touchman, J.W. The complete genome sequence of Roseobacter denitrificans reveals a mixotrophic rather than photosynthetic metabolism (2007), J. Bacteriol., 189, 683-690.
Organisms: Roseobacter denitrificans OCh 114
Substrates and products: phosphate + oxaloacetate -> H2O + phosphoenolpyruvate + CO2
Names used: PEP carboxylase; Phosphoenolpyruvate carboxylase

Buch, A.; Archana, G.; Naresh Kumar, G. Metabolic channeling of glucose towards gluconate in phosphate-solubilizing Pseudomonas aeruginosa P4 under phosphorus deficiency (2008), Res. Microbiol., 159, 635-642.
Organisms: Pseudomonas aeruginosa, Pseudomonas aeruginosa P4, Pseudomonas fluorescens
Protein: soil-isolate [Pseudomonas aeruginosa, Pseudomonas aeruginosa P4]; strain ATCC 13525 [Pseudomonas fluorescens]
Substrates and products: phosphoenolpyruvate + HCO3- <=> phosphate + oxaloacetate [Pseudomonas fluorescens, Pseudomonas aeruginosa, Pseudomonas aeruginosa P4]
Specific activity: 0.002 µmol/min/mg (in a coupled assay with malate dehydrogenase) [Pseudomonas fluorescens, Pseudomonas aeruginosa]
Names used: Phosphoenolpyruvate carboxylase [Pseudomonas fluorescens, Pseudomonas aeruginosa]; PPC [Pseudomonas fluorescens, Pseudomonas aeruginosa]

Dharmarajan, L.; Kraszewski, J.L.; Mukhopadhyay, B.; Dunten, P.W. Expression, purification and crystallization of an archaeal-type phosphoenolpyruvate carboxylase (2009), Acta Crystallogr. Sect. F, 65, 1193-1196.
Organisms: Arabidopsis thaliana
Protein: cultivar Landsberg erecta
Substrates and products: phosphoenolpyruvate + CO2 -> phosphate + oxaloacetate
Metals and ions: Mg2+ (absolute dependence); Mn2+ (absolute dependence)
Activators (+): D-glucose 6-phosphate
Inhibitors (-): L-aspartate; L-malate
IC50: 0.3 mM for L-malate (dephosphorylated isozyme PPC1); 0.52 mM for L-aspartate (dephosphorylated isozyme PPC1); 0.68 mM for L-malate (phosphorylated isozyme PPC1); 1.14 mM for L-aspartate (phosphorylated isozyme PPC1)
KM: 0.054 mM for phosphoenolpyruvate (isozyme PPC1, at pH 8.5); 0.18 mM for phosphoenolpyruvate (phosphorylated isozyme PPC, at pH 7.3); 0.34 mM for phosphoenolpyruvate (dephosphorylated isozyme PPC1, at pH 7.3)
Specific activity: 0.034 µmol/min/mg (clarified extract, at pH 8.5); 22.3 µmol/min/mg (after 660fold purification, at pH 8.5)
Localisation: cytosol
Source tissue: root; seedling; shoot
Post-translational modification: phosphoprotein (purified PPC1 is phosphorylated at Ser-11, in vivo phosphorylation of isoform PPC1 during phosphate stress also activates this enzyme at pH 7.3 by significantly lowering its Km(phosphoenolpyruvate) value and sensitivity to inhibition by L-malate and L-Asp, while increasing its activation by D-glucose-6-phosphate)
Subunits: homotetramer (4 * 107000, native enzyme, gel filtration)
Molecular weight: 107000 Da (4 * 107000, native enzyme, gel filtration); 430000 Da (gel filtration)
pH optimum: 8-9
pH stability: 7-8.5 (PEPC activity at pH 7.0 is approximately 50% of that occurring at pH 8.5)
Purification: ammonium sulfate precipitation, butyl-Sepharose column chromatography, Fractogel EMD DEAE-650 colum chromatography, Mono Q column chromatography, and Superdex-200 gel filtration
Names used: PEP carboxylase; PEPC; PEPC1 (isozyme); Phosphoenolpyruvate carboxylase; PPC1 (isozyme); PPCK1 (isozyme); PPCK2 (isozyme)

Mueller, K.; Doubnerova, V.; Synkova, H.; Cerovska, N.; Ryslava, H. Regulation of phosphoenolpyruvate carboxylase in PVYNTN-infected tobacco plants (2009), Biol. Chem., 390, 245-251.
Organisms: Nicotiana tabacum
Protein: PPC (P27154)
Substrates and products: phosphoenolpyruvate + CO2 => phosphate + oxaloacetate
Expression: up-regulated (PEPC activity is 3times higher in virus-infected (PVYNTN) plant leaves compared to healthy plants)
Source tissue: leaf
Post-translational modification: phosphoprotein
Subunits: homotetramer (4 * 105000, nondenaturing PAGE)
Molecular weight: 105000 Da (4 * 105000, nondenaturing PAGE)
Names used: PEPC; Phosphoenolpyruvate carboxylase

Meimoun, P.; Gousset-Dupont, A.; Lebouteiller, B.; Ambard-Bretteville, F.; Besin, E.; Lelarge, C.; Mauve, C.; Hodges, M.; Vidal, J. The impact of PEPC phosphorylation on growth and development of Arabidopsis thaliana: molecular and physiological characterization of PEPC kinase mutants (2009), FEBS Lett., 583, 1649-1652.
Organisms: Arabidopsis thaliana
Protein: ecotype Wassilevskija
Substrates and products: phosphate + oxaloacetate -> H2O + phosphoenolpyruvate + CO2
Inhibitors (-): L-malate
IC50: 0.2 mM for L-malate
Source tissue: leaf
Post-translational modification: phosphoprotein (the phosphoenolpyruvate carboxylase kinase gene product PPCk1 is responsible for leaf PEPC phosphorylation)
Names used: PEPC; Phosphoenolpyruvate carboxylase

Dimou, M.; Paunescu, A.; Aivalakis, G.; Flemetakis, E.; Katinakis, P. Co-localization of carbonic anhydrase and phosphoenolpyruvate carboxylase and localization of pyruvate kinase in roots and hypocotyls of etiolated Glycine max seedlings (2009), Int. J. Mol. Sci., 10, 2896-2910.
Organisms: Glycine max
Protein: cultivar Williams
Substrates and products: phosphoenolpyruvate + CO2 => phosphate + oxaloacetate
Localisation: cytoplasm
Source tissue: root; seedling
Names used: PEPC7 (isoform); Phosphoenolpyruvate carboxylase

OLeary, B.; Rao, S.K.; Kim, J.; Plaxton, W.C. Bacterial-type phosphoenolpyruvate carboxylase (PEPC) functions as a catalytic and regulatory subunit of the novel class-2 PEPC complex of vascular plants (2009), J. Biol. Chem., 284, 24797-24805.
Organisms: Ricinus communis
Protein: PPC4 (A6YM33) (PPC4)
Natural substrates and products: recombinant PPC4 forms class-2 PEPC when combined with class-1 PEPCs
Substrates and products: phosphoenolpyruvate + CO2 => phosphate + oxaloacetate
Metals and ions: Mg2+ (absolutely dependent on, PPC4 exhibits a 4fold higher specific activity with saturating (10mM) Mg2+ relative to Mn2+); Mn2+ (may replace Mg2+)
Inhibitors (-): D-fructose 6-phosphate (99% residual activity at 2 mM); D-glucose 1-phosphate (95% residual activity at 2 mM); D-glucose 6-phosphate (93% residual activity at 2 mM); glycerol 3-phosphate (98% residual activity at 2 mM); L-aspartate (98% residual activity at 2 mM); L-malate (84% residual activity at 2 mM)
IC50: 11 mM for L-malate (at pH 7.0); 33 mM for L-aspartate (at pH 7.0)
KM: 0.84 mM for phosphoenolpyruvate (at pH 7.3); 0.87 mM for phosphoenolpyruvate (at pH 8.0)
Specific activity: 0.3 µmol/min/mg (clarified extract); 25.2 µmol/min/mg (after 152fold purification)
Source tissue: seed
Molecular weight: 118000 Da (PPC4, gel filtration)
pH optimum: 8-8.5
Storage: -20°C, 50% (v/v) glycerol, the final PPC4 preparation proves difficult to store as it slowly loses activity and is completely inactivated when rapidly thawed after freezing in liquid N2
Cloning: expressed in Escherichia coli BL21(DE3) cells
Purification: Ni-NTA column chromatography, Superose-6 gel filtration, and Superdex 200 gel filtration
Names used: bacterial-type PEPC; BTPC; PEPC; Phosphoenolpyruvate carboxylase; PPC

Monreal, J.A.; Lopez-Baena, F.J.; Vidal, J.; Echevarria, C.; Garcia-Maurino, S. Involvement of phospholipase D and phosphatidic acid in the light-dependent up-regulation of sorghum leaf phosphoenolpyruvate carboxylase-kinase (2010), J. Exp. Bot., 61, 2819-2827.
Organisms: Sorghum bicolor
Source tissue: leaf
Post-translational modification: phosphoprotein (C4-PEPC is regulated by phosphorylation by a phosphoenolpyruvate carboxylase kinase, n-butanol leads to the partial inhibition of the C4-PEPC phosphorylation)
Names used: C4-PEPC; PEPC; photosynthetic phosphoenolpyruvate carboxylase

Li, X.R.; Wang, L.; Ruan, Y.L. Developmental and molecular physiological evidence for the role of phosphoenolpyruvate carboxylase in rapid cotton fibre elongation (2010), J. Exp. Bot., 61, 287-295.
Organisms: Gossypium hirsutum
Protein: PEPC1 (O23946) (cultivar Coker 315)
Substrates and products: phosphoenolpyruvate + CO2 => phosphate + oxaloacetate
Cofactors: GTP
Metals and ions: Mg2+ (required)
Function: physiological function (PEPC is a key enzyme in the synthesis of malate)
Source tissue: cotton fibre (PEPC1 and PEPC2 are expressed in fibres early in elongation but not in non-differentiating ovular epidermis); hypocotyl; leaf; root
Variants: at the rapid elongation phase of 10 days after anthesis, the PEPC activity in the monogenic, dominant cotton mutant Ligon lintless is only 25% of the wild type, which corresponded to about 55% reduction of fibre length
Names used: PEPC1 (isoform); PEPC2 (isoform); Phosphoenolpyruvate carboxylase

Monreal, J.; McLoughlin, F.; Echevarría, C.; García-Mauriño, S.; Testerink, C. Phosphoenolpyruvate carboxylase from C4 leaves is selectively targeted for inhibition by anionic phospholipids (2010), Plant Physiol., 152, 634-638.
Organisms: Arabidopsis thaliana, Sorghum bicolor, Zea mays
Substrates and products: phosphoenolpyruvate + CO2 => phosphate + oxaloacetate [Zea mays, Arabidopsis thaliana, Sorghum bicolor]
Inhibitors (-): lyso-phosphatidic acid (addition of 0.05 mM phosphatidic acid decreases PEPC activity to approximately 45% of the control activity) [Sorghum bicolor, Zea mays]; not inhibited by phosphatidic acid, phosphatidylinositol, phosphatidylinositol 4-phosphate, lyso-phosphatidic acid, phosphatidylserine, phosphatidylcholine, and phosphatidylethanolamine [Arabidopsis thaliana]; phosphatidylcholine and phosphatidylethanolamine have no effect on enzyme activity [Sorghum bicolor, Zea mays]; phosphatidic acid (addition of 0.05 mM phosphatidic acid decreases PEPC activity to approximately 40% of the control activity. Inclusion of D-glucose 6-phosphate or L-malate do not change the effect of phosphatidic acid on PEPC, preincubation of the enzyme with 5 mM phosphoenolpyruvate prior to the addition of phosphatidic acid did not prevent inactivation either. The incubation of phosphatidic acid-inactivated PEPC with protein kinase A does not restore PEPC activity) [Sorghum bicolor, Zea mays]; phosphatidylinositol (addition of 0.05 mM phosphatidic acid decreases PEPC activity to approximately 40% of the control activity) [Sorghum bicolor, Zea mays]; phosphatidylinositol 4-phosphate (addition of 0.05 mM phosphatidic acid decreases PEPC activity to approximately 50% of the control activity) [Sorghum bicolor, Zea mays]; phosphatidylserine (addition of 0.05 mM phosphatidic acid decreases PEPC activity to approximately 80% of the control activity) [Sorghum bicolor, Zea mays]
Localisation: membrane (the enzyme partially localizes to membranes) [Zea mays, Arabidopsis thaliana, Sorghum bicolor]
Source tissue: leaf [Zea mays, Arabidopsis thaliana, Sorghum bicolor]
Names used: C4 PEPC [Zea mays, Arabidopsis thaliana, Sorghum bicolor]; PEPC [Zea mays, Arabidopsis thaliana, Sorghum bicolor]; phosphoenolpyruvate carboxykinase [Arabidopsis thaliana]

Masumoto, C.; Miyazawa, S.; Ohkawa, H.; Fukuda, T.; Taniguchi, Y.; Murayama, S.; Kusano, M.; Saito, K.; Fukayama, H.; Miyao, M. Phosphoenolpyruvate carboxylase intrinsically located in the chloroplast of rice plays a crucial role in ammonium assimilation (2010), Proc. Natl. Acad. Sci. USA, 107, 5226-5231.
Organisms: Oryza sativa
Substrates and products: phosphoenolpyruvate + CO2 => phosphate + oxaloacetate
Activators (+): D-glucose 6-phosphate (1.17fold activation of isoform Osppc4 at pH 7.3, 2.51fold activation of isoform Osppc2a at pH 7.3)
Inhibitors (-): L-Asp; L-Glu; L-malate
IC50: 0.06 mM for L-malate (isoform Osppc2a, at pH 7.3 and 30°C); 0.7 mM for L-malate (isoform Osppc4, at pH 7.3 and 30°C)
KM: 0.04 mM for phosphoenolpyruvate (isoform Osppc2a, at pH 8.0 and 30°C); 0.16 mM for phosphoenolpyruvate (isoform Osppc2a, at pH 7.3 and 30°C); 1.03 mM for phosphoenolpyruvate (isoform Osppc4, at pH 8.0 and 30°C); 2 mM for phosphoenolpyruvate (isoform Osppc4, at pH 7.3 and 30°C)
Localisation: chloroplast
Source tissue: leaf (highest expression in the leaf blade); no expression in epidermis, vascular bundles, or guard cells; ovary; root
pH optimum: 7.5
Names used: Osppc2a (isoform); Osppc4 (isoform); PEPC

Asli, D.; Houshmandfar, A. Rubisco and PEP-carboxylase levels in relation to grain development within a spikelet of wheat (2011), Adv. Environ. Biol., 5, 1746-1750.
Organisms: Triticum aestivum
Protein: variant PBW-343
Substrates and products: phosphoenolpyruvate + HCO3- -> phosphate + oxaloacetate
Expression: up-regulated (PEPC levels increase as the grains progress up to mid ripening stage (14 and 21 days after anthesis for bolder and smaller grains respectively) followed by a gradual decrease towards maturity)
Source tissue: seed; spikelet
Names used: PEP-carboxylase; PEPC

Handoo Irshad, A.; Gulzar, S.; Amin, S.; Sultan, P. Effect of sulfite on phosphoenol pyruvate carboxylase of maize (Zea mays) (2011), Adv. Environ. Biol., 5, 612-616.
Organisms: Zea mays subsp. mays
Substrates and products: phosphoenolpyruvate + HCO3- -> phosphate + oxaloacetate
Metals and ions: Mg2+ (required)
Inhibitors (-): sulfite
KM: 0.038 mM for phosphoenolpyruvate (at pH 8.0 and 25°C); 0.04216 mM for HCO3- (at pH 8.0 and 25°C)
Names used: PEP carboxylase; PEPC; PEPCase; phosphoenol pyruvate carboxylase

O’Leary, B.; Rao, S.; Plaxton, W. Phosphorylation of bacterial-type phosphoenolpyruvate carboxylase at Ser425 provides a further tier of enzyme control in developing castor oil seeds (2011), Biochem. J., 433, 65-74.
Organisms: Ricinus communis
Protein: cultivar Baker 296
Substrates and products: phosphoenolpyruvate + HCO3- -> phosphate + oxaloacetate
Cofactors: acetyl-CoA
Inhibitors (-): L-aspartate; L-malate
Localisation: cytosol
Source tissue: seed
Post-translational modification: phosphoprotein (phosphorylation at Ser425 is promoted during seed development, Ser425 phosphorylation results in significant bacterial-type phosphoenolpyruvate carboxylase inhibition)
Subunits: heterooctamer (4 * 107000 + 4 * 118000, class-2 PEPC, SDS-PAGE); homotetramer (4 * 107000, class-1 PEPC, SDS-PAGE)
Molecular weight: 107000 Da (4 * 107000 + 4 * 118000, class-2 PEPC, SDS-PAGE); 107000 Da (4 * 107000, class-1 PEPC, SDS-PAGE); 118000 Da (4 * 107000 + 4 * 118000, class-2 PEPC, SDS-PAGE); 410000 Da (class-1 PEPC, gel filtration); 910000 Da (class-2 PEPC, gel filtration)
Cloning: expressed in Escherichia coli BL21-CodonPlus (DE3)-RIL cells
Purification: Ni2+ affinity resin column chromatography, Superdex-200 gel filtration, and Superose-6 gel filtration
Names used: Class-1 PEPC; Class-2 PEPC; PEP carboxylase; PEPC

O'Leary, B.; Park, J.; Plaxton, W.C. The remarkable diversity of plant PEPC (phosphoenolpyruvate carboxylase): recent insights into the physiological functions and post-translational controls of non-photosynthetic PEPCs (2011), Biochem. J., 436, 15-34.
Organisms: Arabidopsis thaliana, Beta vulgaris, Brassica napus, Chlamydomonas reinhardtii, Citrus sinensis, Glycine max, Helianthus annuus, Hordeum vulgare, Lotus japonicus, Lupinus albus, Musa cavendishii, Nicotiana tabacum, Oryza sativa, Ricinus communis, Solanum lycopersicum, Solanum tuberosum, Triticum aestivum
Substrates and products: phosphoenolpyruvate + HCO3- => phosphate + oxaloacetate [Beta vulgaris, Chlamydomonas reinhardtii, Triticum aestivum, Hordeum vulgare, Solanum tuberosum, Nicotiana tabacum, Glycine max, Arabidopsis thaliana, Brassica napus, Ricinus communis, Lupinus albus, Lotus japonicus, Solanum lycopersicum, Helianthus annuus, Oryza sativa, Citrus sinensis, Musa cavendishii]
Metals and ions: Cd2 + toxicity leads to PEPC up-regulation, iron deficiency also up-regulates PEPC activity [Chlamydomonas reinhardtii, Triticum aestivum, Hordeum vulgare, Solanum tuberosum, Glycine max, Arabidopsis thaliana, Brassica napus, Ricinus communis, Lotus japonicus, Solanum lycopersicum, Helianthus annuus, Citrus sinensis]; Cd2+ toxicity leads to PEPC up-regulation, iron deficiency also up-regulates PEPC activity [Beta vulgaris, Nicotiana tabacum, Lupinus albus, Oryza sativa, Musa cavendishii]
Inhibitors (-): malate [Arabidopsis thaliana, Beta vulgaris, Brassica napus, Chlamydomonas reinhardtii, Citrus sinensis, Glycine max, Helianthus annuus, Hordeum vulgare, Lotus japonicus, Lupinus albus, Musa cavendishii, Nicotiana tabacum, Oryza sativa, Ricinus communis, Solanum lycopersicum, Solanum tuberosum, Triticum aestivum]
Function: physiological function (PEPC is involved in atmospheric CO2 fixation, C/N interaction and anaplerotic C-flux, energy supply for symbiotic bacteria, carbon storage in cell vacuoles, root malate/citrate excretion for abiotic stess acclimation, seed germination, seed development, and cell expansion) [Oryza sativa]; physiological function (PEPC is involved in atmospheric CO2 fixation, C/N interaction and anaplerotic C-flux, energy supply for symbiotic bacteria, carbon storage in cell vacuoles, root malate/citrate excretion for abiotic stress acclimation, seed germination, seed development, and cell expansion) [Beta vulgaris, Chlamydomonas reinhardtii, Triticum aestivum, Hordeum vulgare, Solanum tuberosum, Nicotiana tabacum, Glycine max, Arabidopsis thaliana, Brassica napus, Ricinus communis, Lupinus albus, Lotus japonicus, Solanum lycopersicum, Helianthus annuus, Citrus sinensis, Musa cavendishii]
Expression: up-regulated (PEPC is up-regulated during infection of Nicotiana tabacum plants by the potato virus) [Nicotiana tabacum]
Localisation: chloroplast [Oryza sativa]; cytosol [Beta vulgaris, Chlamydomonas reinhardtii, Triticum aestivum, Hordeum vulgare, Solanum tuberosum, Nicotiana tabacum, Glycine max, Arabidopsis thaliana, Brassica napus, Ricinus communis, Lupinus albus, Lotus japonicus, Solanum lycopersicum, Helianthus annuus, Citrus sinensis, Musa cavendishii]
Source tissue: fruit [Brassica napus, Citrus sinensis, Musa cavendishii]; leaf [Nicotiana tabacum, Helianthus annuus, Oryza sativa]; root nodule [Lupinus albus]; seed [Triticum aestivum, Hordeum vulgare, Arabidopsis thaliana]; seedling [Arabidopsis thaliana, Ricinus communis, Solanum lycopersicum]
Post-translational modification: phosphoprotein (class-1 PEPC phosphorylation uniformly results in enzyme activation at physiological pH) [Beta vulgaris, Chlamydomonas reinhardtii, Triticum aestivum, Hordeum vulgare, Solanum tuberosum, Nicotiana tabacum, Glycine max, Arabidopsis thaliana, Brassica napus, Ricinus communis, Lupinus albus, Lotus japonicus, Solanum lycopersicum, Helianthus annuus, Oryza sativa, Citrus sinensis, Musa cavendishii]
Names used: bacterial-type phosphoenolpyruvate carboxylase [Triticum aestivum, Lupinus albus]; BTPC [Triticum aestivum, Lupinus albus]; PEP carboxylase [Beta vulgaris, Chlamydomonas reinhardtii, Triticum aestivum, Hordeum vulgare, Solanum tuberosum, Nicotiana tabacum, Glycine max, Arabidopsis thaliana, Brassica napus, Ricinus communis, Lupinus albus, Lotus japonicus, Solanum lycopersicum, Helianthus annuus, Oryza sativa, Citrus sinensis, Musa cavendishii]; PEPC [Beta vulgaris, Chlamydomonas reinhardtii, Triticum aestivum, Hordeum vulgare, Solanum tuberosum, Nicotiana tabacum, Glycine max, Arabidopsis thaliana, Brassica napus, Ricinus communis, Lupinus albus, Lotus japonicus, Solanum lycopersicum, Helianthus annuus, Oryza sativa, Citrus sinensis, Musa cavendishii]; plant-type phosphoenolpyruvate carboxylase [Beta vulgaris, Chlamydomonas reinhardtii, Triticum aestivum, Hordeum vulgare, Solanum tuberosum, Nicotiana tabacum, Glycine max, Arabidopsis thaliana, Brassica napus, Ricinus communis, Lupinus albus, Lotus japonicus, Solanum lycopersicum, Helianthus annuus, Oryza sativa, Citrus sinensis, Musa cavendishii]; PTPC [Beta vulgaris, Chlamydomonas reinhardtii, Triticum aestivum, Hordeum vulgare, Solanum tuberosum, Nicotiana tabacum, Glycine max, Arabidopsis thaliana, Brassica napus, Ricinus communis, Lupinus albus, Lotus japonicus, Solanum lycopersicum, Helianthus annuus, Oryza sativa, Citrus sinensis, Musa cavendishii]

Igawa, T.; Fujiwara, M.; Tanaka, I.; Fukao, Y.; Yanagawa, Y. Characterization of bacterial-type phosphoenolpyruvate carboxylase expressed in male gametophyte of higher plants (2010), BMC Plant Biol., 10, 200.
Organisms: Arabidopsis thaliana, Lilium longiflorum
Protein: ecotype Columbia 0 [Arabidopsis thaliana]; cultivar Hinomoto [Lilium longiflorum]
Substrates and products: phosphoenolpyruvate + HCO3- -> phosphate + oxaloacetate [Arabidopsis thaliana, Lilium longiflorum]
Function: physiological function (BTPC accelerates the metabolic flow for the synthesis of storage substances during pollen maturation) [Arabidopsis thaliana, Lilium longiflorum]
Expression: up-regulated (BTPC expression initiates after the last mitosis before pollen germination) [Arabidopsis thaliana, Lilium longiflorum]
Localisation: cytoplasm (a BTPC/monoubiquitinated PTPC/PTPC complex is formed in the vegetative cell cytoplasm during late pollen development) [Lilium longiflorum]; cytoplasm (BTPC localizes in vegetative cell cytoplasm) [Arabidopsis thaliana]
Source tissue: gametophyte [Arabidopsis thaliana]; pollen [Lilium longiflorum]; pollen (BTPC shows limited expression during pollen development) [Arabidopsis thaliana]
Subunits: heterooctamer (in late bicellular pollen of lily, BTPC forms a heterooctameric class-2 PEPC complex with PTPC to express PEPC activity) [Lilium longiflorum]
Molecular weight: 900000 Da (in late bicellular pollen of lily, BTPC forms a heterooctameric class-2 PEPC complex with PTPC of 900000 Da to express PEPC activity) [Lilium longiflorum]
Names used: bacterial-type phosphoenolpyruvate carboxylase [Arabidopsis thaliana, Lilium longiflorum]; BPTC [Arabidopsis thaliana, Lilium longiflorum]; PEPC [Arabidopsis thaliana, Lilium longiflorum]; plant-type phosphoenolpyruvate carboxylase [Arabidopsis thaliana, Lilium longiflorum]; PTPC [Arabidopsis thaliana, Lilium longiflorum]

Dunn, M.F. Anaplerotic function of phosphoenolpyruvate carboxylase in Bradyrhizobium japonicum USDA110 (2011), Curr. Microbiol., 62, 1782-1788.
Organisms: Bradyrhizobium japonicum, Bradyrhizobium japonicum USDA 110
Natural substrates and products: phosphoenolpyruvate + HCO3- -> phosphate + oxaloacetate [Bradyrhizobium japonicum, Bradyrhizobium japonicum USDA 110]
Activators (+): acetyl-CoA (allosteric activator, PPC activity in extracts decreases by more than 75% in assays lacking acetyl-CoA) [Bradyrhizobium japonicum]
Function: physiological function (Bradyrhizobium japonicum utilizes PPC as an anaplerotic enzyme for growth on carbon sources metabolized to three-carbon intermediates) [Bradyrhizobium japonicum]
Cloning: expressed in Sinorhizobium meliloti mutant RmF991 [Bradyrhizobium japonicum]
Names used: PPC [Bradyrhizobium japonicum]

Avasthi, U.K.; Izui, K.; Raghavendra, A.S. Interplay of light and temperature during the in planta modulation of C4 phosphoenolpyruvate carboxylase from the leaves of Amaranthus hypochondriacus L.: diurnal and seasonal effects manifested at molecular levels (2011), J. Exp. Bot., 62, 1017-1026.
Organisms: Amaranthus hypochondriacus
Protein: cultivar AG-67
Substrates and products: phosphoenolpyruvate + HCO3- -> phosphate + oxaloacetate
Activators (+): D-glucose 6-phosphate
Inhibitors (-): L-malate
Function: physiological function (the phosphorylation status and the protein levels of PEPC are crucial in modulating the daily and seasonal patterns in C4 leaves in situ)
Expression: up-regulated (when examined at 06.00 h and 15.00 h during different months of the year, the activity of PEPC is maximal in summer (e.g. May) and minimal in winter (e.g. December). The maximum activity of PEPC is at 15.00 h during a typical day in all months)
Source tissue: leaf
Post-translational modification: phosphoprotein (a marked diurnal rhythm can be seen in the PEPC protein levels and phosphorylation status during May (summer month). In contrast, only the phosphorylation status increases during the day in December (winter month))
Names used: PEPC

OLeary, B.; Fedosejevs, E.T.; Hill, A.T.; Bettridge, J.; Park, J.; Rao, S.K.; Leach, C.A.; Plaxton, W.C. Tissue-specific expression and post-translational modifications of plant- and bacterial-type phosphoenolpyruvate carboxylase isozymes of the castor oil plant, Ricinus communis L (2011), J. Exp. Bot., 62, 5485-5495.
Organisms: Ricinus communis
Substrates and products: BTPC tightly interacts with co-expressed PTPC to form the allosterically-desensitized class-2 PEPC heteromeric complex; products: (not stated); phosphoenolpyruvate + HCO3- -> phosphate + oxaloacetate
Function: physiological function BTPC and thus class-2 PEPC up-regulation is a distinctive feature of rapidly growing and/or biosynthetically active tissues that require a large anaplerotic flux from phosphoenolpyruvate to replenish tricarboxylic acid cycle C-skeletons being withdrawn for anabolism
Localisation: cytosol
Source tissue: leaf BTPC is present in leaf buds and young expanding leaves, but undetectable in fully expanded leaves; BTPC is abundant in the inner integument, cotyledon, and endosperm of developing seeds; seedling occurs at low levels in roots and cotyledons of germinated seeds
Post-translational modification: phosphoprotein PTPC of castor oil seeds is activated by phosphorylation at Ser-11 during endosperm development; ubiquitination PTPC of castor oil seeds is inhibited by monoubiquitination at Lys-628 during germination
Subunits: x * 118000, BTPC, SDS-PAGE; homotetramer 4 * 107000, PTPC, SDS-PAGE
Molecular weight: 107000 4 * 107000, PTPC, SDS-PAGE; 118000 x * 118000, BTPC, SDS-PAGE
Purification: butyl-Sepharose column chromatography
Names used: bacterial-type phosphoenolpyruvate carboxylase; BTPC; PEPC; plant-type phosphoenolpyruvate carboxylase; PTPC
Organism: cultivar Baker 296

Alvarez, R.; Castillo, J.M.; Mateos-Naranjo, E.; Gandullo, J.; Rubio-Casal, A.E.; Moreno, F.J.; Figueroa, M.E. Ecotypic variations in phosphoenolpyruvate carboxylase activity of the cordgrass Spartina densiflora throughout its latitudinal distribution range (2010), Plant Biol., 12, 154-160.
Organisms: Sporobolus densiflorus
Substrates and products: phosphoenolpyruvate + HCO3- -> phosphate + oxaloacetate
Expression: up-regulated (Spartina densiflora individuals from Patagonia have 60% higher PEPC specific activity than plants from Brazil, Argentina and the Iberian Peninsula due to higher levels of PEPC protein that coincide with lower activation mediated by phosphorylation. The high PEPC protein levels of the Patagonian ecotype are a response to lower light activation level of the enzyme, as judged by the low PEPC phosphorylation state)
Source tissue: leaf
Post-translational modification: phosphoprotein
Names used: PEPC

Alvarez, R.; Gandullo, J.; Feria, A.B.; Dever, L.V.; Vidal, J.; Echevarria, C. Characterisation of seeds of a C4 phosphoenolpyruvate carboxylase-deficient mutant of Amaranthus edulis (2011), Plant Biol., 13, 16-21.
Organisms: Amaranthus edulis
Substrates and products: phosphoenolpyruvate + HCO3- -> phosphate + oxaloacetate
Inhibitors (-): L-malate
Function: malfunction (the deficiency in C4 PEPC in mutant LaC4 2.16 Amaranthus edulis leaves has no effect on C3-type PEPC content and phosphorylation state in seeds, but causes impairment of energy production, thereby accounting for the reduced germination of the mutant)
Source tissue: leaf; seed
Post-translational modification: phosphoprotein (PEPC proteins are phosphorylated in dry seeds, and PEPC phosphorylation does not occur in vivo during seed imbibition in the presence of 32P-phosphate)
Names used: PEPC

Perotti, V.E.; Figueroa, C.M.; Andreo, C.S.; Iglesias, A.A.; Podesta, F.E. Cloning, expression, purification and physical and kinetic characterization of the phosphoenolpyruvate carboxylase from orange (Citrus sinensis osbeck var. Valencia) fruit juice sacs (2010), Plant Sci., 179, 527-535.
Organisms: Citrus sinensis
Protein: variant Valencia
Substrates and products: phosphoenolpyruvate + HCO3- -> phosphate + oxaloacetate
Activators (+): D-fructose 6-phosphate; D-glucose 6-phosphate
Inhibitors (-): citrate (strong inhibition); L-malate (weak inhibition at physiological pH values); the enzyme is poorly affected by L-Glu and L-Asp
Function: physiological function (the enzyme is suited for organic acid synthesis and NADH reoxidation in the mature fruit)
Source tissue: juice vesicle
Subunits: tetramer
Names used: PEPCase

Dharmarajan, L.; Kraszewski, J.L.; Mukhopadhyay, B.; Dunten, P.W. Structure of an archaeal-type phosphoenolpyruvate carboxylase sensitive to inhibition by aspartate (2011), Proteins, 79, 1820-1829.
Organisms: Clostridium perfringens
Protein: ppcA (Q8XLE8)
Substrates and products: phosphoenolpyruvate + HCO3- -> phosphate + oxaloacetate
Metals and ions: Co2+ (PepcA catalyzes formation of oxaloacetate in the presence of Mg2+, Mn2+, or Co2+ but not in the absence of a divalent metal ion); Mg2+ (required for activity, PepcA catalyzes formation of oxaloacetate in the presence of Mg2+, Mn2+, or Co2+ but not in the absence of a divalent metal ion); Mn2+ (PepcA catalyzes formation of oxaloacetate in the presence of Mg2+, Mn2+, or Co2+ but not in the absence of a divalent metal ion)
Activators (+): not activated by D-glucose 6-phosphate
Inhibitors (-): L-Asp (L-Asp competitively inhibits the enzyme with respect to the substrate, Mg2+-phosphoenolpyruvate); malonate (weak inhibitor)
Ki: 0.2 mM for L-Asp (in the presence of 2 mM Mg2+, in 50 mM HEPES-NaOH buffer (pH 7.2), at 37°C)
KM: 0.06 mM for phosphoenolpyruvate (in the presence of 2 mM Mg2+, in 50 mM HEPES-NaOH buffer (pH 7.2), at 37°C)
Subunits: tetramer (X-ray crystallography, analytical ultracentrifugation, or sedimentation velocity analysis)
Crystal structure: hanging drop vapor diffusion method, using 1.25-1.5 M sodium malonate, pH 7.0, as precipitant
Cloning: expressed in Escherichia coli
Purification: affinity chromatography and gel filtration
Names used: archaeal-type phosphoenolpyruvate carboxylase; PEPC; PepcA

Sako, Y.; Takai, K.; Nishizaka, T.; Ishida, Y. Biochemical relationship of phosphoenolpyruvate carboxylases (PEPCs) from thermophilic archaea (1997), FEMS Microbiol. Lett., 153, 159-165.
Organisms: Sulfolobus acidocaldarius, Sulfolobus acidocaldarius DSM 639
Metals and ions: Mg2+ (the enzyme absolutely requires Mg2+ and cannot utilize Mn2+ instead, maximal activity at 1 mM, decrease of activity at higher concentrations) [Sulfolobus acidocaldarius]
Inhibitors (-): L-aspartate (4 mM, complete inhibition) [Sulfolobus acidocaldarius]; L-malate (10 mM, 48% inhibition) [Sulfolobus acidocaldarius]
Specific activity: 2.77 µmol/min/mg (pH 8.0, 80°C) [Sulfolobus acidocaldarius]
Subunits: homotetramer (4 * 60000, SDS-PAGE) [Sulfolobus acidocaldarius]
Molecular weight: 60000 Da (4 * 60000, SDS-PAGE) [Sulfolobus acidocaldarius]; 260000 Da (gel filtration) [Sulfolobus acidocaldarius]
pH optimum: 8 (Tris-H2SO4 buffer) [Sulfolobus acidocaldarius]
pH range: 7-9.5 (pH 7.0: about 65% of maximal activity, pH 9.5: about 70% of maximal activity, Tris-H2SO4 buffer) [Sulfolobus acidocaldarius]
Temperature optimum: 90 °C [Sulfolobus acidocaldarius]
Temperature range: 70-95 °C (70°C: about 60% of maximal activity, 95°C: about 55% of maximal activity) [Sulfolobus acidocaldarius]
Thermal stability: 80 °C (2 h, no loss of activity) [Sulfolobus acidocaldarius]; 90 °C (60 min, 50% loss of activity) [Sulfolobus acidocaldarius]; 95 °C (10 min, 50% loss of activity) [Sulfolobus acidocaldarius]; 100 °C (1 min, 50% loss of activity) [Sulfolobus acidocaldarius]